Ortholog: regulator of sigma S factor FliZ
KEGG ortholog K02425
Symbol: fliZ

Pathways
Biofilm formation - Escherichia coli (map02026)
Flagellar assembly (map02040)

Functional classification
KEGG Orthology (KO) > Brite Hierarchies > Protein families: signaling and cellular processes > Bacterial motility proteins
Bacterial motility proteins > Flagellar system > Flagellar assembly proteins > Others

Genes in model organisms
Escherichia coli K-12 MG1655: fliZ

Cross-references
GO: 0016989

References
Ikebe T et al. Structure and expression of the fliA operon of Salmonella typhimurium. Microbiology 145 ( Pt 6):1389-96 (1999) doi:10.1099/13500872-145-6-1389
